Longevity-Promoting Pathways and Transcription Factors Respond to and Control Extracellular Matrix Dynamics During Aging and Disease
Longevity-Promoting Pathways and Transcription Factors Respond to and Control Extracellular Matrix Dynamics During Aging and Disease. Tinka Vidović, et al. Front Aging. 2022;3:935220. PMC9301135, F1

Outside-in and inside-out interplay of longevity pathways and extracellular matrix components. Extracellular matrix components influence longevity pathways and transcription factors. Constitutive activation of the mTOR signaling pathway and transcription factor NF-κB can lead to the development of age-related diseases. By contrast, FOXO, NRF2, and sirtuins activation relate to an increased lifespan.

Automatic matches of the figure's words to Homo sapiens gene names (unchecked): RHEB, TSC2, TSC1, DEPTOR, ILK, IRAK1, IRAK4, TRAF6, SIRT1, TAB2, TAB3, RAC1, KEAP1
